A KEGG ortholog group

## Pathways
  Apelin signaling pathway (map04371)
  map04900 (map04900)
  GnRH signaling pathway (map04912)
  Parathyroid hormone synthesis, secretion and action (map04928)
  AGE-RAGE signaling pathway in diabetic complications (map04933)
  Prion disease (map05020)
  Human T-cell leukemia virus 1 infection (map05166)

## Functional classification
  KEGG Orthology (KO) > Brite Hierarchies > Protein families: genetic information processing > Transcription factors
  Transcription factors > Eukaryotic type > Zinc finger > Cys2His2 SP/KLF family and related proteins

This ortholog is early growth response protein 1.
KEGG ortholog K09203
Symbol: EGR1

## Genes in model organisms
  Homo sapiens (human): EGR1
  Mus musculus (house mouse): Egr1
  Caenorhabditis elegans (nematode): egrh-1
  Rattus norvegicus (rat): Egr1
  Danio rerio (zebrafish): egr1

## References
  Seong Y et al. Egr1 mediated the neuronal differentiation induced by extremely low-frequency electromagnetic fields. Life Sci 102:16-27 (2014) doi:10.1016/j.lfs.2014.02.022
  Suggs SV et al. cDNA sequence of the human cellular early growth response gene Egr-1. Nucleic Acids Res 18:4283 (1990) PMID:2377485
